Relations of Homo sapiens SSBP3 in Comparative Toxicogenomics Database, through Pathway Commons
This database curates links between chemicals and genes. Its gene-to-gene pairs are inferred by rule, often only because both genes are linked to the same chemical, so the cited papers may not show a direct effect.

SSBP3 has its expression controlled by INS [PMID 28628672].
SSBP3 is affected by (-)-epigallocatechin 3-gallate [PMID 22079256]; 3-isobutyl-1-methyl-7H-xanthine [PMID 28628672]; 4,4'-sulfonyldiphenol [PMID 28628672, 31601247]; Arsenic Trioxide [PMID 22521957]; CGP 52608 [PMID 28238834]; Copper [PMID 20971185]; FR900359 [PMID 37730182]; Lactic Acid [PMID 30851411]; aflatoxin B1 [PMID 27153756]; all-trans-retinoic acid [PMID 33167477]; arsenite(3-) [PMID 23974009]; benzo[a]pyrene [PMID 20106945, 21569818, 22316170, 27901495, 30157460, 32234424]; benzo[e]pyrene [PMID 30157460]; bisphenol A [PMID 31601247]; caffeine [PMID 35688186]; cyclosporin A [PMID 20106945]; dexamethasone [PMID 28628672]; diazinon [PMID 22964155]; doxorubicin [PMID 29803840]; fulvestrant [PMID 31601247]; indometacin [PMID 28628672]; lead diacetate [PMID 22839698]; methapyrilene [PMID 30157460]; potassium chromate [PMID 22079256]; sodium arsenite [PMID 34032870].
SSBP3 is affected by urethane [PMID 28818685]; zinc protoporphyrin [PMID 22839698].
SSBP3 is in a complex with RORA.